Complement activation in physiological conditions
Complement System Part I – Molecular Mechanisms of Activation and Regulation. Nicolas S. Merle, et al. Front Immunol. 2015;6:262. PMC4451739, F1

Complement activation in physiological conditions. (A) The alternative pathway is permanently active due to spontaneous transformation of bio-inactive molecule C3 to bioactive C3(H2O). This allows generation of C3b, which is rapidly inactivated by FH and FI in fluid phase or is covalently bound to the surface and then inactivated on host cells. (B) Classical and lectin pathway recognition molecules bind to apoptotic cells and together with C3b from the alternative pathway induce a low level of complement activation. Apoptotic cells are not lysed, but rapidly cleared by phagocytes in an immunologically silent manner. Host cells and plasma contain multiple regulatory proteins to assure that complement activation will be limited in physiological conditions.

Text mining of the figure suggests these Homo sapiens genes: MASP1, CAPG, CD55, MBL2, CR1, C3, FH, C4BPA
